Corticotropin
Type: protein
Organism: Homo sapiens
Identifier: P01189-PRO_0000024969
Protein name: Pro-opiomelanocortin

Curated causal relations that act on it:
- 17beta-estradiol (small molecule) up-regulates Corticotropin (indirect).
  Evidence (PMID 24631756): ACTH and corticosterone responses to the same acute stress stimulus are higher in the pro-estrus phase of the cycle, when the serum concentrations of estrogen are the highest  Moreover, Kirschbaum et al. conducted a double blind study of 32 men, showing that 100 mcg of estradiol/day for two days was sufficient to produce statistically significant increases in ACTH
- PCSK1 (Neuroendocrine convertase 1) up-regulates the quantity of Corticotropin by cleavage.
  Evidence (PMID 24631756): POMC is post-translationally cleaved by prohormone convertase enzymes 1 and 2 (PC1, PC2) into ACTH, an N-terminal glycopeptide
- PCSK2 (Neuroendocrine convertase 2) up-regulates the quantity of Corticotropin by cleavage.
  Evidence (PMID 24631756): POMC is post-translationally cleaved by prohormone convertase enzymes 1 and 2 (PC1, PC2) into ACTH, an N-terminal glycopeptide
- CRHR1 (Corticotropin-releasing hormone receptor 1) increases the expression of Corticotropin by transcriptional regulation (indirect).
  Evidence (PMID 23504413; Homo sapiens, hypophysis): CRH, as a principal mediator of endocrine stress response, activates the HPA axis (Hypothalamic–pituitary–adrenal axis) by binding to the CRHR1 in the anterior pituitary. This, through a cascade of reactions, increases the expression of proopiomelanocortin (POMC) gene and the subsequent release of POMC-derived peptides, adrenocorticotropic hormone (ACTH) and β-endorphin. ACTH, in turn, stimulates the secretion of glucocorticoids from adrenal cortex (Vale et al. 1981).
- progesterone (small molecule) down-regulates Corticotropin (indirect).
  Evidence (PMID 24631756): ACTH and corticosterone responses to the same acute stress stimulus are higher in the pro-estrus phase of the cycle, when the serum concentrations of estrogen are the highest (Viau and Meaney, 1991). In the same study, it was shown that progesterone inhibits the sensitizing effects of estrogen on ACTH release during stress, as the ACTH levels and HPA output decreased with increasing amounts of progesterone in the estrous and diestrous phases.